# wingless-type MMTV integration site family, member 9B (WNT9B)
Organism: Homo sapiens

Receptors in cell-cell communication lists:
FZD 1-10: listed by Kirouac 2010